Relations of Homo sapiens PPP1R21 in Comparative Toxicogenomics Database, through Pathway Commons

PPP1R21 is affected by Arsenic [PMID 25304211]; N(alpha)-methyl-L-tryptophan [PMID 31054353]; aflatoxin B1 [PMID 27153756]; all-trans-retinoic acid [PMID 33167477]; bisphenol A [PMID 22574217, 25181051, 25912373]; caffeine [PMID 35688186]; copper(II) sulfate [PMID 19549813]; dicrotophos [PMID 28302478]; ivermectin [PMID 32959892]; methyl methanesulfonate [PMID 23649840]; nickel atom [PMID 23195993]; quercetin [PMID 21632981]; sodium arsenite [PMID 29319823]; trichostatin A [PMID 28542535]; valproic acid [PMID 28001369, 29501571].